Organism: Influenza A virus (A/Ann Arbor/6/1960(H2N2))
EC: 3.2.1.18
Specific function: Catalyzes the removal of terminal sialic acid residues from viral and cellular glycoconjugates. Cleaves off the terminal sialic acids on the glycosylated HA during virus budding to facilitate virus release. Additionally helps virus spread through the circulation by further removing sialic acids from the cell surface. These cleavages prevent self-aggregation and ensure the efficient spread of the progeny virus from cell to cell. Otherwise, infection would be limited to one round of replication. Described as a receptor-destroying enzyme because it cleaves a terminal sialic acid from the cellular receptors. May facilitate viral invasion of the upper airways by cleaving the sialic acid moieties on the mucin of the airway epithelial cells. Likely to plays a role in the budding process through its association with lipid rafts during intracellular transport. May additionally display a raft-association independent effect on budding. Plays a role in the determination of host range restriction on replication and virulence. Sialidase activity in late endosome/lysosome traffic seems to enhance virus replication.
Domains: Neur (PF00064)

Gene Ontology
Biological process: carbohydrate metabolic process; viral budding from plasma membrane
Cellular component: integral to membrane; host cell plasma membrane; virion membrane
Molecular function: metal ion binding; exo-alpha-(2->3)-sialidase activity; exo-alpha-(2->6)-sialidase activity; exo-alpha-(2->8)-sialidase activity

References
PMID 15380362, PMID 16192481, PMID 15567494, PMID 15744059, PMID 14741372

Protein: Neuraminidase (gene NA, UniProt Q6XUD6, HMDBP14248)